Homatropine methylbromide (USP)
KEGG drug D02070
Also called: Equipin (TN)

Properties
* Formula: C17H24NO3. Br
* Exact mass: 369.0940
* Mol weight: 370.28

Efficacy
* Mydriatic, Muscarinic acetylcholine receptor antagonist

Pathways of the targets
* Neuroactive ligand-receptor interaction (hsa04080)
* Cholinergic synapse (hsa04725)

Interactions
* Drug interaction

Class
* Neuropsychiatric agent
* DG01491  Muscarinic cholinergic receptor antagonist

Classification
* Anatomical Therapeutic Chemical (ATC) classification > A ALIMENTARY TRACT AND METABOLISM > A03 DRUGS FOR FUNCTIONAL GASTROINTESTINAL DISORDERS > A03B BELLADONNA AND DERIVATIVES, PLAIN > A03BB Belladonna alkaloids, semisynthetic, quaternary ammonium compounds > A03BB06 Homatropine methylbromide
* Anatomical Therapeutic Chemical (ATC) classification > S SENSORY ORGANS > S01 OPHTHALMOLOGICALS > S01F MYDRIATICS AND CYCLOPLEGICS > S01FA Anticholinergics > S01FA05 Homatropine
* Drug groups > Neuropsychiatric agent > DG01491  Muscarinic cholinergic receptor antagonist > DG01142  Homatropine
* Target-based classification of drugs > G Protein-coupled receptors > Rhodopsin family > Acetylcholine (muscarinic) > CHRM

Comment
* Tropane derivative
* ATC code: A03BB06 S01FA05
* Chemical structure group: DG01142
* Product (mixture): D11076<US>

Cross-references
* CAS: 80-49-9
* PubChem: 7849132
* ChEBI: 50373
* LigandBox: D02070
* NIKKAJI: J349.637F
